Paper: PMC6271615
Pathway figure: Synthetic pathway for the preparation of compounds 2–11
